Unassigned in Escherichia coli S88
Subsystem of iECS88_1305, a genome-scale metabolic model of Escherichia coli S88. It holds 27 reactions and 33 genes.

- Trans-Aconitate + S-Adenosyl-L-methionine -> E-3-carboxy-2-pentenedioate 6-methyl ester + S-Adenosyl-L-homocysteine in the cytosol. Trans-aconitate methyltransferase (EC 2.1.1.144), encoded by tam [ECS88_1596].
- Trans-Aconitate <-> Cis-Aconitate in the cytosol. Aconitate isomerase (spontaneous) (EC 5.3.3.7), spontaneous (no gene).
- Applipoprotein + Phosphatidylethanolamine (dihexadecanoyl, n-C16:0) -> 2-Acyl-sn-glycero-3-phosphoethanolamine (n-C16:0) + Lipoprotein in the periplasm. Apolipoprotein N-acyltransferase (phosphatidylethanolamine, periplasm), encoded by lnt [ECS88_0692] and lpp [ECS88_1727].
- Applipoprotein + Phosphatidylglycerol (dihexadecanoyl, n-C16:0) -> 2-Acyl-sn-glycero-3-phosphoglycerol (n-C16:0) + Lipoprotein in the periplasm. Apolipoprotein N-acyltransferase (phosphatidylglycerol, periplasm), encoded by lnt [ECS88_0692] and lpp [ECS88_1727].
- 2 Hydrogen peroxide -> 2 H2O + O2 in the cytosol. Catalase (EC 1.11.1.21, 1.11.1.6), encoded by katE [ECS88_1784] or katG [ECS88_4398]. Closed in the default model.
- Hydrogen cyanide + Thiosulfate -> H+ + Sulfite + Thiocyanate in the cytosol. Cyanide sulfurtransferase (EC 2.8.1.1), encoded by glpE [ECS88_3814].
- ATP + CO2 + Ammonium <-> ADP + Carbamoyl phosphate + 2 H+ in the cytosol. Carbamate kinase (EC 2.7.2.2), encoded by ybcF [ECS88_0520] or yahI [ECS88_0331] or yqeA [ECS88_3153].
- Periplasmic protein disulfide isomerase I (reduced) [periplasm] + Ubiquinone-8 [cytosol] -> Periplasmic protein disulfide isomerase I (oxidized) [periplasm] + Ubiquinol-8 [cytosol]. DsbA protein reoxidation reaction (aerobic), encoded by dsbA [ECS88_4310] and dsbB [ECS88_1248].
- Periplasmic protein disulfide isomerase I (reduced) [periplasm] + Menaquinone 8 [cytosol] -> Periplasmic protein disulfide isomerase I (oxidized) [periplasm] + Menaquinol 8 [cytosol]. DsbA protein reoxidation reaction (anaerobic), encoded by dsbA [ECS88_4310] and dsbB [ECS88_1248].
- Protein disulfide isomerase II (oxidized) + 2 Reduced glutathione -> Protein disulfide isomerase II (reduced) + Oxidized glutathione in the periplasm. DsbC:glutathione thiotransferase, encoded by dsbC [ECS88_3173].
- Fused thiol:disulfide interchange protein (oxidized) + Reduced thioredoxin -> Fused thiol:disulfide interchange protein (reduced) + Oxidized thioredoxin in the cytosol. DsbD reductase, encoded by (dipZ [ECS88_4722] and trxC [ECS88_2757]) or (dipZ [ECS88_4722] and trxA [ECS88_4203]).
- Periplasmic disulfide isomerase/thiol-disulphide oxidase (oxidized) + 2 Reduced glutathione -> Periplasmic disulfide isomerase/thiol-disulphide oxidase (reduced) + Oxidized glutathione in the periplasm. DsbG:glutathione thiotransferase, encoded by dsbG [ECS88_0645].
- Choline + NAD+ -> Betaine aldehyde + H+ + NADH in the cytosol. Choline dehydrogenase (EC 1.1.1.1), encoded by betA [ECS88_0319].
- Betaine aldehyde + H2O + NAD+ -> Glycine betaine + 2 H+ + NADH in the cytosol. Betaine-aldehyde dehydrogenase (EC 1.2.1.8), encoded by betB [ECS88_0320].
- Betaine aldehyde + H2O + NADP+ -> Glycine betaine + 2 H+ + NADPH in the cytosol. Betaine-aldehyde dehydrogenase (EC 1.2.1.8), encoded by betB [ECS88_0320].
- 2 Flavodoxin semi oxidized + NADPH -> 2 Flavodoxin reduced + H+ + NADP+ in the cytosol. Flavodoxin reductase (NADPH), encoded by (fldA [ECS88_0721] and fpr [ECS88_4374]) or (fldB [ECS88_3175] and fpr [ECS88_4374]).
- Glutaredoxin (oxidized) + 2 Reduced glutathione -> Glutaredoxin (reduced) + Oxidized glutathione in the cytosol. Glutaredoxin reductase (EC 1.8.4.2), encoded by grxB [ECS88_1078] or grxC [ECS88_4027] or ydhD [ECS88_1703] or grxA [ECS88_0866].
- 2 Reduced glutathione + Hydrogen peroxide -> Oxidized glutathione + 2 H2O in the cytosol. Glutathione peridoxase (EC 1.11.1.9), encoded by btuE [ECS88_1761].
- CO2 + H2O <-> H+ + Bicarbonate in the cytosol. HCO3 equilibration reaction (EC 4.2.1.1), encoded by can [ECS88_0135].
- Oxalureate + Phosphate -> Carbamoyl phosphate + Oxamate in the cytosol. Oxamate transcarbamoylase (EC 2.1.3.5), no gene assigned.
- H2O + Phosphonate -> Hydrogen + Phosphate in the periplasm. Phosphonate hydrogenase (periplasm), encoded by phoA [ECS88_0377].
- 2 H+ + 2 Superoxide anion -> Hydrogen peroxide + O2 in the cytosol. Superoxide dismutase (EC 1.15.1.1), encoded by sodA [ECS88_4358] or sodB [ECS88_1705]. Closed in the default model.
- 2 H+ + 2 Superoxide anion -> Hydrogen peroxide + O2 in the periplasm. Superoxide dismutase (EC 1.15.1.1), encoded by sodC [ECS88_1694]. Closed in the default model.
- ATP + H2O + Selenide -> AMP + Phosphate + Selenophosphate in the cytosol. Selenophosphate synthase (EC 2.7.9.3), encoded by selD [ECS88_1814].
- Hydrogen peroxide + Reduced thioredoxin -> 2 H2O + Oxidized thioredoxin in the cytosol. Hydrogen peroxide reductase (thioredoxin) (EC 1.11.1.15, 1.11.1.16), encoded by (bcp [ECS88_2662] and trxA [ECS88_4203]) or (bcp [ECS88_2662] and trxC [ECS88_2757]) or btuE [ECS88_1761].
- 2 H2O + O2 + Urate -> Allantoin + CO2 + Hydrogen peroxide in the cytosol. Uricase (EC 1.7.3.3), no gene assigned.
- Flavodoxin (oxidized) - obsolete + H+ + NADPH -> Flavodoxin (reduced) - obsolete + NADP+ in the cytosol. Flavodoxin reductase (NADPH) (EC 1.19.1.1), encoded by (fldA [ECS88_0721] and fpr [ECS88_4374]) or (fldB [ECS88_3175] and fpr [ECS88_4374]).